# atovaquone
Type: synthetic organic, approved drug

Targets:
- Plasmodium falciparum cytochrome b (pIC50 9.7; plasmodium falciparum w2; [3H]-hypoxanthine incorporation; PMID 22363211)
- Plasmodium falciparum cytochrome b (pIC50 9.5; plasmodium falciparum 7g8; [3H]-hypoxanthine incorporation; PMID 22363211)
- Plasmodium falciparum cytochrome b (pIC50 9.0; plasmodium falciparum k1; [3H]-hypoxanthine incorporation; PMID 22363211)
- Plasmodium falciparum cytochrome b (pIC50 9.3; plasmodium falciparum tm90c2a; [3H]-hypoxanthine incorporation; PMID 22363211)
- Plasmodium falciparum cytochrome b (pIC50 10.0; plasmodium falciparum d6; [3H]-hypoxanthine incorporation; PMID 22363211)
- Plasmodium falciparum cytochrome b (pIC50 9.2; plasmodium falciparum nf54; [3H]-hypoxanthine incorporation; PMID 22363211)
- Plasmodium falciparum cytochrome b (pIC50 8.9; plasmodium falciparum v1/s; [3H]-hypoxanthine incorporation; PMID 22363211)